EC 1.3.98.1: dihydroorotate dehydrogenase (fumarate) (BRENDA) (part 2 of 3)
Reaction: (S)-dihydroorotate + fumarate = Orotate + succinate

Ki:
- Ki-values are 0.0353 and 0.0103 mg per ml for methanol extract of Fucus evanescens and Pelvetia babingtonii, resp.; Trypanosoma cruzi [Nara 2005]
- 0.000004 mM for 1-(4-Chloro-phenyl)-1H-pyrazole-3,5-dicarboxylic acid 5-phenylamide 3-[(pyridin-3-ylmethyl)-amide]; Helicobacter pylori [Haque 2002]
- 0.000004 mM for N3-benzyl-1-(4-chlorophenyl)-N5-phenyl-1H-pyrazole-3,5-dicarboxamide; Helicobacter pylori [Haque 2002]
- 0.000006 mM for 1-(4-Chloro-phenyl)-1H-pyrazole-3,5-dicarboxylic acid 3-benzylamide 5-[(4-carbamoyl-phenyl)-amide]; Helicobacter pylori [Haque 2002]
- 0.000008 mM for 1-(4-Chloro-phenyl)-1H-pyrazole-3,5-dicarboxylic acid 5-[(4-piperidin-1-yl-phenyl)-amide] 3-[(pyridin-3-ylmethyl)-amide]; Helicobacter pylori [Haque 2002]
- 0.000012 mM for 1-(4-Methoxy-phenyl)-1H-pyrazole-3,5-dicarboxylic acid 5-phenylamide 3-[(pyridin-3-ylmethyl)-amide]; Helicobacter pylori [Haque 2002]
- 0.000026 mM for 1-(4-Methoxy-phenyl)-1H-pyrazole-3,5-dicarboxylic acid 3-benzylamide 5-[[4-(pyrrolidine-1-carbonyl)-phenyl]-amide]; Helicobacter pylori [Haque 2002]
- 0.000032 mM for 1-(4-Chloro-phenyl)-1H-pyrazole-3,5-dicarboxylic acid 3-(4-methyl-benzylamide) 5-phenylamide; Helicobacter pylori [Haque 2002]
- 0.000091 mM for 1-(4-Chloro-phenyl)-1H-pyrazole-3,5-dicarboxylic acid 3-benzylamide 5-(isobutyl-amide); Helicobacter pylori [Haque 2002]
- 0.000138 mM for 1-(4-Methoxy-phenyl)-1H-pyrazole-3,5-dicarboxylic acid 3-(isobutyl-amide) 5-[[4-(pyrrolidine-1-carbonyl)-phenyl]-amide]; Helicobacter pylori [Haque 2002]
- 0.000331 mM for 1-(4-Methoxy-phenyl)-1H-pyrazole-3,5-dicarboxylic acid 5-[[4-(pyrrolidine-1-carbonyl)-phenyl]-amide] 3-[(tetrahydro-furan-2-yl)-amide]; Helicobacter pylori [Haque 2002]
- 0.0015 mM for 1-(4-Methoxy-phenyl)-1H-pyrazole-3,5-dicarboxylic acid 5-benzylamide 3-[[4-(pyrrolidine-1-carbonyl)-phenyl]-amide]; Helicobacter pylori [Haque 2002]
- 0.0024 mM for 1-(4-Methoxy-phenyl)-1H-pyrazole-3,5-dicarboxylic acid 3-benzhydryl-amide 5-benzylamide; Helicobacter pylori [Haque 2002]
- 0.0045 mM for Orotate (pH 9.0, 37°C); Crithidia fasciculata [Pascal 1983]
- 0.0102 mM for Orotate (pH 8.0); Saccharomyces cerevisiae [Jordan 2000]
- 0.0156 mM for Orotate (inhibition of DHOD2 at 25°C, in the presence of 1 mM fumarate); Trypanosoma cruzi [Sariego 2006]
- 0.0156 mM for Orotate (versus fumarate, pH 7.5, 25°C); Trypanosoma cruzi [Takashima 2002]
- 0.0205 mM for Orotate (inhibition of DHOD2 at 25°C, in the presence of 1 mM dihydroorotate); Trypanosoma cruzi [Sariego 2006]
- 0.0205 mM for Orotate (versus (S)-dihydroorotate, pH 7.5, 25°C); Trypanosoma cruzi [Takashima 2002]
- 0.0237 mM for Orotate (pH 8.5, 70°C); Saccharolobus solfataricus [Sorensen 2002]
- 0.0424 mM for Orotate (37°C, pH 7.0, versus dihydroorotate); Trypanosoma cruzi [Sariego 2006]
- 0.0424 mM for Orotate (inhibition of DHOD3 at 37°C, in the presence of 1 mM dihydroorotate); Trypanosoma cruzi [Sariego 2006]
- 0.049 mM for Orotate (37°C, pH 7.0, versus fumarate); Trypanosoma cruzi [Sariego 2006]
- 0.049 mM for Orotate (inhibition of DHOD3 at 37°C, in the presence of 1 mM fumarate); Trypanosoma cruzi [Sariego 2006]
- 0.05 mM for 1-(4-Chloro-phenyl)-1H-pyrazole-3,5-dicarboxylic acid 3-(4-methyl-benzylamide) 5-phenylamide (above); Helicobacter pylori [Haque 2002]
- 0.05 mM for 1-(4-Chloro-phenyl)-1H-pyrazole-3,5-dicarboxylic acid 3-benzylamide 5-(isobutyl-amide) (above); Helicobacter pylori [Haque 2002]
- 0.05 mM for 1-(4-Chloro-phenyl)-1H-pyrazole-3,5-dicarboxylic acid 3-benzylamide 5-[(4-carbamoyl-phenyl)-amide] (above); Helicobacter pylori [Haque 2002]
- 0.05 mM for 1-(4-Chloro-phenyl)-1H-pyrazole-3,5-dicarboxylic acid 5-[(4-piperidin-1-yl-phenyl)-amide] 3-[(pyridin-3-ylmethyl)-amide] (above); Helicobacter pylori [Haque 2002]
- 0.05 mM for 1-(4-Chloro-phenyl)-1H-pyrazole-3,5-dicarboxylic acid 5-phenylamide 3-[(pyridin-3-ylmethyl)-amide] (above); Helicobacter pylori [Haque 2002]
- 0.05 mM for 1-(4-Methoxy-phenyl)-1H-pyrazole-3,5-dicarboxylic acid 3-(isobutyl-amide) 5-[[4-(pyrrolidine-1-carbonyl)-phenyl]-amide] (above); Helicobacter pylori [Haque 2002]
- 0.05 mM for 1-(4-Methoxy-phenyl)-1H-pyrazole-3,5-dicarboxylic acid 3-benzhydryl-amide 5-benzylamide (above); Helicobacter pylori [Haque 2002]
- 0.05 mM for 1-(4-Methoxy-phenyl)-1H-pyrazole-3,5-dicarboxylic acid 3-benzylamide 5-[[4-(pyrrolidine-1-carbonyl)-phenyl]-amide] (above); Helicobacter pylori [Haque 2002]
- 0.05 mM for 1-(4-Methoxy-phenyl)-1H-pyrazole-3,5-dicarboxylic acid 5-[[4-(pyrrolidine-1-carbonyl)-phenyl]-amide] 3-[(tetrahydro-furan-2-yl)-amide] (above); Helicobacter pylori [Haque 2002]
- 0.05 mM for 1-(4-Methoxy-phenyl)-1H-pyrazole-3,5-dicarboxylic acid 5-benzylamide 3-[[4-(pyrrolidine-1-carbonyl)-phenyl]-amide] (above); Helicobacter pylori [Haque 2002]
- 0.05 mM for 1-(4-Methoxy-phenyl)-1H-pyrazole-3,5-dicarboxylic acid 5-phenylamide 3-[(pyridin-3-ylmethyl)-amide] (above); Helicobacter pylori [Haque 2002]
- 0.05 mM for N3-benzyl-1-(4-chlorophenyl)-N5-phenyl-1H-pyrazole-3,5-dicarboxamide (above); Helicobacter pylori [Haque 2002]
- 0.0573 mM for Orotate (37°C, pH 7.0, versus dihydroorotate); Trypanosoma cruzi [Sariego 2006]
- 0.0573 mM for Orotate (inhibition of DHOD1 at 37°C, in the presence of 1 mM dihydroorotate); Trypanosoma cruzi [Sariego 2006]
- 0.0622 mM for Orotate (37°C, pH 7.0, versus fumarate); Trypanosoma cruzi [Sariego 2006]
- 0.0622 mM for Orotate (inhibition of DHOD1 at 37°C, in the presence of 1 mM fumarate); Trypanosoma cruzi [Sariego 2006]
- 0.0714 mM for Orotate (37°C, pH 7.0, versus dihydroorotate); Trypanosoma cruzi [Sariego 2006]
- 0.0714 mM for Orotate (inhibition of DHOD2 at 37°C, in the presence of 1 mM dihydroorotate); Trypanosoma cruzi [Sariego 2006]
- 0.0773 mM for Orotate (37°C, pH 7.0, versus fumarate); Trypanosoma cruzi [Sariego 2006]
- 0.0773 mM for Orotate (inhibition of DHOD2 at 37°C, in the presence of 1 mM fumarate); Trypanosoma cruzi [Sariego 2006]
- 0.1 mM for Orotate; Lactobacillus delbrueckii subsp. bulgaricus [Taylor 1974]

IC50:
- 0.0077 mM for L-orotate (in 50mM Tris/HCl, 150 mM KCl, 0.1% (v/v) Triton X-100, pH 8, at 30°C); Saccharomyces cerevisiae [Zameitat 2007]

KM:
- 10% v/v dimethyl sulfoxide and 0.5% v/vTriton X-100, which seem to facilitate the substrate binding process with a small decrease in Km, enzyme-substrate complex, pseudo-first-order kinetics, thermodynamics, overview; Trypanosoma cruzi [Cheleski 2010a]
- 0.001 mM for S-dihydroorotate (pH 9.0); Crithidia fasciculata [Pascal 1983]
- 0.001-0.002 mM for ferricyanide (pH 6.0); Crithidia fasciculata [Pascal 1984]
- 0.003 mM for S-dihydroorotate (with O2); Saccharomyces cerevisiae [Jordan 2000]
- 0.005 mM for S-dihydroorotate (pH 7.4); Crithidia fasciculata [Pascal 1983]
- 0.0084-0.045 mM for S-dihydroorotate (with fumarate); Saccharomyces cerevisiae [Jordan 2000]
- 0.00856 mM for (S)-dihydroorotate (assay based on isothermal titration calorimetry, pH 8.0, 25°C); Trypanosoma cruzi [Cheleski 2010a]
- 0.0086 mM for L-dihydroorotate (pH not specified in the publication, temperature not specified in the publication); Trypanosoma cruzi [Cheleski 2010a]
- 0.0131 mM for 2,3-dimethoxy-5-methyl-6-(3-methyl-2-butenyl)-1,4-benzoquinone (at saturating concentration of dihydroorotate); Plasmodium falciparum [Hurt 2006]
- 0.014 mM for S-dihydroorotate; Trypanosoma brucei [Arakaki 2008]
- 0.016 mM for CoQ (pH 8.0, 22°C, wild-type); Plasmodium falciparum [Baldwin 2005]
- 0.016 mM for L-dihydroorotate (in 50mM Tris/HCl, 150 mM KCl, 0.1% (v/v) Triton X-100, pH 8, at 30°C); Saccharomyces cerevisiae [Zameitat 2007]
- 0.017 mM for S-dihydroorotate (pH 9.0); Crithidia fasciculata [Pascal 1984]
- 0.0192 mM for dihydroorotate (in the presence of 0.125 mM fumarate); Leishmania major [Feliciano 2006]
- 0.024 mM for (S)-dihydroorotate (recombinant enzyme, pH 7.5, 25°C); Trypanosoma cruzi [Takashima 2002]
- 0.0243 mM for dihydroorotate (DHOD at 25°C); Trypanosoma cruzi [Sariego 2006]
- 0.0259 mM for dihydroorotate (native DHOD at 25°C); Trypanosoma cruzi [Sariego 2006]
- 0.026 mM for (S)-dihydroorotate (native enzyme, pH 7.5, 25°C); Trypanosoma cruzi [Takashima 2002]
- 0.03 mM for dihydroorotate (37°C, pH 7.0); Trypanosoma cruzi [Sariego 2006]
- 0.03 mM for dihydroorotate (DHOD1 and DHOD2 at 37°C); Trypanosoma cruzi [Sariego 2006]
- 0.03 mM for fumarate (37°C, pH 7.0); Trypanosoma cruzi [Sariego 2006]
- 0.03 mM for fumarate (DHOD1 at 37°C); Trypanosoma cruzi [Sariego 2006]
- 0.032 mM for CoQ (pH 8.0, 22°C, mutant R265A); Plasmodium falciparum [Baldwin 2005]
- 0.0332 mM for dihydroorotate (in the presence of 0.25 mM fumarate); Leishmania major [Feliciano 2006]
- 0.035 mM for fumarate (37°C, pH 7.0); Trypanosoma cruzi [Sariego 2006]
- 0.035 mM for fumarate (DHOD2 at 37°C); Trypanosoma cruzi [Sariego 2006]
- 0.0439 mM for fumarate (DHOD at 25°C); Trypanosoma cruzi [Sariego 2006]
- 0.044 mM for fumarate (recombinant enzyme, pH 7.5, 25°C); Trypanosoma cruzi [Takashima 2002]
- 0.0442 mM for dihydroorotate (pH 8.5, 70°C); Saccharolobus solfataricus [Sorensen 2002]
- 0.0472 mM for dihydroorotate (in the presence of 0.5 mM fumarate); Leishmania major [Feliciano 2006]
- 0.053 mM for fumarate (native enzyme, pH 7.5, 25°C); Trypanosoma cruzi [Takashima 2002]
- 0.0534 mM for fumarate (native DHOD at 25°C); Trypanosoma cruzi [Sariego 2006]
- 0.0579 mM for dihydroorotate (in the presence of 1 mM fumarate); Leishmania major [Feliciano 2006]
- 0.066 mM for CoQ (pH 8.0, 22°C, mutant H185A); Plasmodium falciparum [Baldwin 2005]
- 0.067 mM for fumarate (37°C, pH 7.0); Trypanosoma cruzi [Sariego 2006]
- 0.067 mM for fumarate (DHOD3 at 37°C); Trypanosoma cruzi [Sariego 2006]
- 0.071 mM for dihydroorotate (37°C, pH 7.0); Trypanosoma cruzi [Sariego 2006]
- 0.071 mM for dihydroorotate (DHOD3 at 37°C); Trypanosoma cruzi [Sariego 2006]
- 0.0718 mM for fumarate (in the presence of 0.02 mM dihydroorotate); Leishmania major [Feliciano 2006]
- 0.08 mM for fumarate; Trypanosoma brucei [Arakaki 2008]
- 0.091 mM for L-dihydroorotate (pH 8.0, 22°C, wild-type); Plasmodium falciparum [Baldwin 2005]
- 0.0975 mM for fumarate (in the presence of 0.03 mM dihydroorotate); Leishmania major [Feliciano 2006]
- 0.105 mM for L-dihydroorotate (pH 8.0, 22°C, mutant R265A); Plasmodium falciparum [Baldwin 2005]
- 0.115 mM for 2,6-dichloroindophenol (in 50mM Tris/HCl, 150 mM KCl, 0.1% (v/v) Triton X-100, pH 8, at 30°C); Saccharomyces cerevisiae [Zameitat 2007]
- 0.12 mM for fumarate (assay based on isothermal titration calorimetry, pH 8.0, 25°C); Trypanosoma cruzi [Cheleski 2010a]
- 0.12 mM for fumarate (pH not specified in the publication, temperature not specified in the publication); Trypanosoma cruzi [Cheleski 2010a]
- 0.123 mM for L-dihydroorotate (pH 8.0, 22°C, mutant H185A); Plasmodium falciparum [Baldwin 2005]
- 0.1282 mM for fumarate (in the presence of 0.04 mM dihydroorotate); Leishmania major [Feliciano 2006]
- 0.344 mM for ferricyanide (pH 8.5, 70°C); Saccharolobus solfataricus [Sorensen 2002]
- 0.4135 mM for fumarate (in the presence of 0.05 mM dihydroorotate); Leishmania major [Feliciano 2006]
- 0.5 mM for S-dihydroorotate (with ferricyanide as electron acceptor); Lactobacillus delbrueckii subsp. bulgaricus [Taylor 1974]

kcat:
- 1.7 s-1 for L-dihydroorotate (pH 8.0, 22°C, mutant H185A); Plasmodium falciparum [Baldwin 2005]
- 157 s-1 for ferricyanide; Lactobacillus delbrueckii subsp. bulgaricus [Taylor 1971]
- 190 s-1 for S-dihydroorotate (with ferricyanide); Saccharomyces cerevisiae [Jordan 2000]
- 2.7 s-1 for S-dihydroorotate (with oxygen); Lactobacillus delbrueckii subsp. bulgaricus [Taylor 1971]
- 23-25 s-1 for S-dihydroorotate (with fumarate, pH 7.5); Saccharomyces cerevisiae [Jordan 2000]
- 231 s-1 for S-dihydroorotate (pH 7.4); Crithidia fasciculata [Pascal 1984]
- 39 s-1 for dihydrooxonate (with ferricyanide); Saccharomyces cerevisiae [Jordan 2000]
- 4 s-1 for S-dihydroorotate; Crithidia fasciculata [Pascal 1983]
- 4.6 s-1 for L-dihydroorotate (pH 8.0, 22°C, mutant R265A); Plasmodium falciparum [Baldwin 2005]
- 6.8 s-1 for S-dihydroorotate (with O2); Saccharomyces cerevisiae [Jordan 2000]
- 7.8 s-1 for L-dihydroorotate (pH 8.0, 22°C, wild-type); Plasmodium falciparum [Baldwin 2005]
- 8.5 s-1 for fumarate (apparent value); Trypanosoma brucei [Arakaki 2008]
- for 2,3-dimethoxy-5-methyl-6-(3-methyl-2-butenyl)-1,4-benzoquinone (at saturating concentration of dihydroorotate); Plasmodium falciparum [Hurt 2006]

Specific activity:
- 0.0011 µmol/min/mg (cytosolic fraction, native enzyme); Trypanosoma cruzi [Takashima 2002]
- 0.032 µmol/min/mg; Pseudomonas sp. [Taylor 1966]
- 0.06 µmol/min/mg (using crotonate as electron acceptor); Saccharomyces cerevisiae [Zameitat 2007]
- 0.072 µmol/min/mg; Rattus norvegicus [Forman 1977]
- 0.09 µmol/min/mg (pH 8.0, 25°C, mutant N67A, substrate O2); Lactococcus lactis [Norager 2003]
- 0.11 µmol/min/mg (pH 8.0, 25°C, mutant N67A, substrate dichlorophenolindophenol); Lactococcus lactis [Norager 2003]
- 0.14 µmol/min/mg (pH 8.0, 25°C, mutant N193A, substrate fumarate); Lactococcus lactis [Norager 2003]
- 0.15 µmol/min/mg (pH 8.0, 25°C, mutant N193A, substrate dichlorophenolindophenol); Lactococcus lactis [Norager 2003]
- 0.15 µmol/min/mg (pH 8.0, 25°C, mutant P56A, substrate O2); Lactococcus lactis [Norager 2003]
- 0.17 µmol/min/mg (pH 8.0, 25°C, mutant N193A, substrate O2); Lactococcus lactis [Norager 2003]
- 0.3 µmol/min/mg (pH 8.0, 25°C, mutant N67A, substrate fumarate); Lactococcus lactis [Norager 2003]
- 0.47 µmol/min/mg (pH 8.0, 25°C, mutant P56A, substrate dichlorophenolindophenol); Lactococcus lactis [Norager 2003]
- 0.48 µmol/min/mg (pH 8.0, 25°C, mutant P56A, substrate fumarate); Lactococcus lactis [Norager 2003]
- 0.63 µmol/min/mg; Trypanosoma brucei brucei [Pascal 1983]
- 0.75 µmol/min/mg (pH 8.0, 25°C, mutant N127A, substrate dichlorophenolindophenol); Lactococcus lactis [Norager 2003]
- 0.94 µmol/min/mg (using mesaconate as electron acceptor); Saccharomyces cerevisiae [Zameitat 2007]
- 0.987 µmol/min/mg (using 0.02 mM ubiquinone-1 as acceptor, at 25°C); Neobodo saliens [Annoura 2007]
- 1 µmol/min/mg (pH 8.0, 25°C, mutant N127A, substrate O2); Lactococcus lactis [Norager 2003]
- 1.2 µmol/min/mg (pH 8.0, 25°C, mutant N127A, substrate fumarate); Lactococcus lactis [Norager 2003]
- 1.4 µmol/min/mg (at 37°C, 5 mM sodium diphosphate buffer); Trypanosoma brucei brucei [Pascal 1983]
- 1.6 µmol/min/mg (pH 8.0, 25°C, mutant K136E, substrate O2); Lactococcus lactis [Norager 2003]
- 1.61 µmol/min/mg (purified native enzyme, electron acceptor fumarate); Trypanosoma cruzi [Takashima 2002]
- 1.8 µmol/min/mg (pH 8.0, 25°C, mutant S129A, substrate O2); Lactococcus lactis [Norager 2003]
- 1.81 µmol/min/mg (using O2 as electron acceptor); Saccharomyces cerevisiae [Zameitat 2007]
- 1.9 µmol/min/mg (pH 8.0, 25°C, mutant K213E, substrate O2); Lactococcus lactis [Norager 2003]
- 11.7 µmol/min/mg (pH 8.0, 25°C, mutant S129A, substrate dichlorophenolindophenol); Lactococcus lactis [Norager 2003]
- 117.5 µmol/min/mg (with ferricyanide as acceptor); Lactobacillus delbrueckii subsp. bulgaricus [Taylor 1971]
- 13 µmol/min/mg (pH 8.0, 25°C, mutant K136E, substrate dichlorophenolindophenol); Lactococcus lactis [Norager 2003]
- 13.6 µmol/min/mg (pH 8.0, 25°C, wild-type, substrate dichlorophenolindophenol); Lactococcus lactis [Norager 2003]
- 15.8 µmol/min/mg (pH 8.0, 25°C, wild-type, substrate fumarate); Lactococcus lactis [Norager 2003]
- 151000 µmol/min/mg (cosubstrate fumarate, pH 7.5); Trypanosoma cruzi [Takashima 2002]
- 17 µmol/min/mg; Lactococcus lactis [Nielsen 1996]
- 18.1 µmol/min/mg (pH 8.0, 25°C, mutant K136E, substrate fumarate); Lactococcus lactis [Norager 2003]
- 19 µmol/min/mg (pH 8.0, 25°C, mutant R50E, substrate fumarate); Lactococcus lactis [Norager 2003]
- 2 µmol/min/mg (pH 8.0, 25°C, wild-type, substrate O2); Lactococcus lactis [Norager 2003]
- 2.3 µmol/min/mg (pH 8.0, 25°C, mutant P131A, substrate O2); Lactococcus lactis [Norager 2003]
- 2.4 µmol/min/mg (pH 8.0, 25°C, mutant K213E, substrate dichlorophenolindophenol); Lactococcus lactis [Norager 2003]
- 2.8 µmol/min/mg (pH 8.0, 25°C, mutant S129A, substrate fumarate); Lactococcus lactis [Norager 2003]
- 2.95 µmol/min/mg (purified recombinant enzyme, electron acceptor fumarate); Trypanosoma cruzi [Takashima 2002]
- 27 µmol/min/mg (pH 8.0, 25°C, mutant R57A, substrate fumarate); Lactococcus lactis [Norager 2003]
- 3.12 µmol/min/mg; Leishmania major [Feliciano 2006]
- 3.3 µmol/min/mg (pH 8.0, 25°C, mutant R50E, substrate O2); Lactococcus lactis [Norager 2003]
- 3.3 µmol/min/mg (pH 8.0, 25°C, mutant R57A, substrate O2); Lactococcus lactis [Norager 2003]
- 3.318 µmol/min/mg (using 0.5 mM fumarate as acceptor, at 25°C); Neobodo saliens [Annoura 2007]
- 3.7 µmol/min/mg (pH 8.0, 25°C, mutant P131A, substrate fumarate); Lactococcus lactis [Norager 2003]
- 3.99 µmol/min/mg (pH 9.0, 37°C); Crithidia fasciculata [Pascal 1983]
- 3948 µmol/min/mg (pH 8.5, 70°C); Saccharolobus solfataricus [Sorensen 2002]
- 4 µmol/min/mg (pH 8.0, 25°C, mutant P131A, substrate dichlorophenolindophenol); Lactococcus lactis [Norager 2003]
- 5.1 µmol/min/mg (using fumarate as electron acceptor); Saccharomyces cerevisiae [Zameitat 2007]
- 65.7 µmol/min/mg (pH 8.0, 25°C, mutant R57A, substrate dichlorophenolindophenol); Lactococcus lactis [Norager 2003]
- 7.2 µmol/min/mg (pH 8.0, 25°C, mutant K213E, substrate fumarate); Lactococcus lactis [Norager 2003]
- 7.2 µmol/min/mg (pH 8.0, 25°C, mutant R50E, substrate dichlorophenolindophenol); Lactococcus lactis [Norager 2003]

Function:
- physiological function (integration of a single copy of the yeast fumarate-dependent dihydroorotate dehydrogenase gene yDHODH into the genomes of strains D10attB, 3D7attB, Dd2attB, and HB3attB of Plasmodium falciparum. The yeast gene is equally expressed in all of the transgenic lines. All four yeast dihydroorotate dehydrogenase transgenic lines show strong resistance to atovaquone in standard short-term growth inhibition assays. During longer term growth with atovaquone, D10attB-yDHODH and 3D7attB-yDHODH parasites remain fully resistant, but Dd2attB-yDHODH and HB3attB-yDHODH parasites lose their tolerance to the drug after 3 to 4 days of exposure. No differences are found in growth responses among all of these strains to the Plasmodium-specific DHODH inhibitor DSM1 in either short- or long-term exposures. The ubiquinone analog decylubiquinone substantially reverses the atovaquone inhibition of Dd2attB-yDHODH and HB3attByDHODH transgenic parasites during extended growth); Saccharomyces cerevisiae [Ke 2011]

Localisation:
- cytosol; Saccharolobus solfataricus, Trypanosoma cruzi, Neobodo saliens, Parabodo caudatus [Sorensen 2002, Takashima 2002, Annoura 2005]
- membrane; Trypanosoma cruzi [Cheleski 2010a]
- membrane (anchored); Homo sapiens [Cheleski 2010b]
- membrane peripheral membrane protein; Saccharomyces cerevisiae [Vorisek 2002]
- mitochondrion; Euglena gracilis, Trypanosoma cruzi [Annoura 2005]
- mitochondrion (inner membrane); Rattus norvegicus [Forman 1977]
- particle-bound; Pseudomonas sp. [Taylor 1966]
- soluble; Lactobacillus delbrueckii subsp. bulgaricus [Taylor 1971]

Source tissue:
- epimastigote; Trypanosoma cruzi [Takashima 2002]
- lymphocyte (cell line A20R generated by gradually exposing A20N cells to increasing concentrations of enzyme inhibitor leflunomide); Mus musculus [Loffler 2004]
- promastigote; Leishmania major [Feliciano 2006]

Variants:
- DHOD-knockout Trypanosoma cruzi do not express the enzyme protein and can not survive even in the presence of pyrimidine nucleosides, suggesting a vital role of fumarate reductase activity in the regulation of cellular redox balance; Trypanosoma cruzi [Annoura 2005]
- deletions of N-terminal residues from 2 down to 40 result in generally unstable proteins with apo protein quickly precipitating and FMN remaining in solution. A truncated protein lacking residues 2 to 30 is sufficiently stable, has near to wild-type activity using molecular oxygen and 20fold lower activity using 2,6-dichlorophenolindophenol as electron acceptor; Escherichia coli [Norager 2002]
- C130A (low activity with dihydroorotate, increasing activity above pH 8.0 with dihydrooxonate); Lactococcus lactis [Bjornberg 2001]
- C130A (the mutant enzyme exhibits binding affinities for dihydroorotate similar to that of the wild type enzyme, reduction is extremely slow compared to that of the wild type, the rate of reduction increases with pH showing no sign of a plateau); Lactococcus lactis [Fagan 2007]
- C130A (the mutant forms charge-transfer complexes upon binding 3,4-dihydroxybenzoate, but the maximum of the broad charge-transfer bands is shifted to 590 nm); Lactococcus lactis [Wolfe 2007]
- C130S (the mutant enzyme exhibits binding affinities for dihydroorotate similar to that of the wild type enzyme, reduction is extremely slow compared to that of the wild type, the rate of reduction increases with pH showing no sign of a plateau); Lactococcus lactis [Fagan 2007]
- C130S (the mutant forms charge-transfer complexes upon binding 3,4-dihydroxybenzoate, but the maximum of the broad charge-transfer bands is shifted to 610 nm); Lactococcus lactis [Wolfe 2007]
- E206/K296E (conversion of intermolecular salt bridge, mutant is fully active in concentrated solutions and dissociates into monomers upon dilution like wild-type enzyme); Lactococcus lactis [Ottosen 2002]
- E206A (disturbance of intermolecular salt bridge, mutant retains almost complete activity); Lactococcus lactis [Ottosen 2002]
- E206K (disturbance of intermolecular salt bridge, mutant activity is severely impaired); Lactococcus lactis [Ottosen 2002]
- H185A (4fold increase in KM-value of CoQD, 50% increase in KM-value of L-dihydroorotate); Plasmodium falciparum [Baldwin 2005]
- K136E (little changes in activity); Lactococcus lactis [Norager 2003]
- K213E (decrease in activity against dichlorophenolindophenol); Lactococcus lactis [Norager 2003]
- K296A (disturbance of intermolecular salt bridge, mutant retains almost complete activity); Lactococcus lactis [Ottosen 2002]
- K296E (disturbance of intermolecular salt bridge, mutant activity is severely impaired); Lactococcus lactis [Ottosen 2002]
- L71F (reaction is somehow slower than for wild-type, binding of dihydroorotate is much tighter than with wild-type); Lactococcus lactis [McDonald 2011]
- L71F/C130S/V133T (addition of the two residues comprising the conserved proton-transfer network of Class 2 dihydroorotate dehydrogenase from Escherichia coli to the C130S Class 1A enzyme of Lactococcus lacits. Mutation does not did not restore the function of the active site base or rapid flavin reduction. Kd for dihydroorotate is about three times tighter than the wild-type); Lactococcus lactis [McDonald 2011]
- L71F/V133T (reaction is drastically slower forwith wild-type, Kd for dihydroorotate is iabout eight-fold tighter than the wild-type); Lactococcus lactis [McDonald 2011]
- N127A (reduced activity); Lactococcus lactis [Norager 2003]
- N193A (drastically reduced activiy); Lactococcus lactis [Norager 2003]
- N67A (drastically reduced activiy); Lactococcus lactis [Norager 2003]
- P131A (decrease in activtiy against fumarate); Lactococcus lactis [Norager 2003]
- P56A (drastically reduced activiy); Lactococcus lactis [Norager 2003]
- Q7L (single nucleotide polymorphism due to missense polymorphism 19C>A, leading to amino acid substitution in the cationic N-terminal region of the polypeptide); Homo sapiens [Pawlik 2009]
- R265A (2fold increase in KM-value of CoQD, 15% increase in KM-value of L-dihydroorotate); Plasmodium falciparum [Baldwin 2005]
- R50E (little changes in activity); Lactococcus lactis [Norager 2003]
- R57A (increase in activity); Lactococcus lactis [Norager 2003]
- S129A (decrease in activtiy against fumarate); Lactococcus lactis [Norager 2003]
- S175A; Lactococcus lactis [Bjornberg 2001]
- S175A (low activity with dihydroorotate, increasing activity above pH 8.0 with dihydrooxonate); Escherichia coli [Bjornberg 2001]
- V133T (reaction is somehow slower than for wild-type, binding of dihydroorotate is much weaker than with wild-type); Lactococcus lactis [McDonald 2011]

References:
[Taylor 1966] Taylor, W.H.; Taylor, M.L.; Eames, D.F. Two functionally different dihydroorotic dehydrogenases in bacteria (1966), J. Bacteriol., 91, 2251-2256.
[Taylor 1974] Taylor, W.H.; Taylor, C.D.; Taylor, M.L. Biosynthetic dihydroorotate dehydrogenase from Lactobacillus bulgaricus: partial characterization of the enzyme (1974), J. Bacteriol., 119, 98-105.
[Pascal 1983] Pascal, R.A.; Le Trang, N.; Cerami, A.; Walsh, C. Purification and properties of dihydroorotate oxidase from Crithidia fasciculata and Trypanosoma brucei (1983), Biochemistry, 22, 171-178.
[Taylor 1971] Taylor, M.L.; Taylor, D.F.; Eames, W.H. Biosynthetic dihydroorotate dehydrogenase from Lactobacillus bulgaricus (1971), J. Bacteriol., 105, 1015-1027.
[Pascal 1984] Pascal, R.A.; Walsh, C.T. Mechanistic studies with deuterated dihydroorotates on the dihydroorotate oxidase from Crithidia fasciculata (1984), Biochemistry, 23, 2745-2752.
[Bjornberg 2001] Bjornberg, O.; Jordan, D.B.; Palfey, B.A.; Jensen, K.F. Dihydrooxonate is a substrate of dihydroorotate dehydrogenase (DHOD) providing evidence for involvement of cysteine and serine residues in base catalysis (2001), Arch. Biochem. Biophys., 391, 286-294.
[Nielsen 1996] Nielsen, F.S.; Rowland, P.; Larsen, S.; Jensen, K.F. Purification and characterization of dihydroorotate dehydrogenase A from Lactococcus lactis, crystallization and preliminary X-ray diffraction studies of the enzyme (1996), Protein Sci., 5, 852-856.
[Jordan 2000] Jordan, D.B.; Bisaha, J.J.; Picollelli, M.A. Catalytic properties of dihydroorotate dehydrogenase from Saccharomyces cerevisiae: studies on pH, alternate substrates, and inhibitors (2000), Arch. Biochem. Biophys., 378, 84-92.
[Forman 1977] Forman, H.J.; Kennedy, J. Purification of the primary dihydroorotate dehydrogenase (oxidase) from rat liver mitochondria (1977), Prep. Biochem., 7, 345-355.
[Sorensen 2002] Sorensen, G.; Dandanell, G. A new type of dihydroorotate dehydrogenase, type 1S, from the thermoacidophilic archaeon Sulfolobus solfataricus (2002), Extremophiles, 6, 245-251.
[Norager 2003] Norager, S.; Arent, S.; Bjornberg, O.; Ottosen, M.; Lo Leggio, L.; Jensen, K.F.; Larsen, S. Lactococcus lactis dihydroorotate dehydrogenase A mutants reveal important facets of the enzymatic function (2003), J. Biol. Chem., 278, 28812-28822.
[Baldwin 2005] Baldwin, J.; Michnoff, C.H.; Malmquist, N.A.; White, J.; Roth, M.G.; Rathod, P.K.; Phillips, M.A. High-throughput screening for potent and selective inhibitors of Plasmodium falciparum dihydroorotate dehydrogenase (2005), J. Biol. Chem., 280, 21847-21853.
[Haque 2002] Haque, T.S.; Tadesse, S.; Marcinkeviciene, J.; Rogers, M.J.; Sizemore, C.; Kopcho, L.M.; Amsler, K.; Ecret, L.D.; Zhan, D.L.; Hobbs, F.; Slee, A.; Trainor, G.L.; Stern, A.M.; Copeland, R.A.; Combs, A.P. Parallel synthesis of potent, pyrazole-based inhibitors of Helicobacter pylori dihydroorotate dehydrogenase (2002), J. Med. Chem., 45, 4669-4678.
[Takashima 2002] Takashima, E.; Inaoka, D.K.; Osanai, A.; Nara, T.; Odaka, M.; Aoki, T.; Inaka, K.; Harada, S.; Kita, K. Characterization of the dihydroorotate dehydrogenase as a soluble fumarate reductase in Trypanosoma cruzi (2002), Mol. Biochem. Parasitol., 122, 189-200.
[Loffler 2004] Loffler, M.; Klein, A.; Hayek-Ouassini, M.; Knecht, W.; Konrad, L. Dihydroorotate dehydrogenase mRNA and protein expression analysis in normal and drug-resistant cells (2004), Nucleosides Nucleotides Nucleic Acids, 23, 1281-1285.
[Nara 2005] Nara, T.; Kamei, Y.; Tsubouchi, A.; Annoura, T.; Hirota, K.; Iizumi, K.; Dohmoto, Y.; Ono, T.; Aoki, T. Inhibitory action of marine algae extracts on the Trypanosoma cruzi dihydroorotate dehydrogenase activity and on the protozoan growth in mammalian cells (2005), Parasitol. Int., 54, 59-64.
[Ottosen 2002] Ottosen, M.B.; Bjornberg, O.; Norager, S.; Larsen, S.; Palfey, B.A.; Jensen, K.F. The dimeric dihydroorotate dehydrogenase A from Lactococcus lactis dissociates reversibly into inactive monomers (2002), Protein Sci., 11, 2575-2583.
[Norager 2002] Norager, S.; Jensen, K.F.; Bjornberg, O.; Larsen, S. E. coli dihydroorotate dehydrogenase reveals structural and functional distinctions between different classes of dihydroorotate dehydrogenases (2002), Structure, 10, 1211-1223.
[Vorisek 2002] Vorisek, J.; Technikova, Z.; Schwippel, J.; Benoist, P. Enzymatic activities of Ura2 and Ura1 proteins (aspartate carbamoyltransferase and dihydro-orotate dehydrogenase) are present in both isolated membranes and cytoplasm of Saccharomyces cerevisiae (2002), Yeast, 19, 449-457.
[Hurt 2006] Hurt, D.E.; Widom, J.; Clardy, J. Structure of Plasmodium falciparum dihydroorotate dehydrogenase with a bound inhibitor (2006), Acta Crystallogr. Sect. D, 62, 312-323.
[Annoura 2005] Annoura, T.; Nara, T.; Makiuchi, T.; Hashimoto, T.; Aoki, T. The origin of dihydroorotate dehydrogenase genes of kinetoplastids, with special reference to their biological significance and adaptation to anaerobic, parasitic conditions (2005), J. Mol. Evol., 60, 113-127.
[Sariego 2006] Sariego, I.; Annoura, T.; Nara, T.; Hashimoto, M.; Tsubouchi, A.; Iizumi, K.; Makiuchi, T.; Murata, E.; Kita, K.; Aoki, T. Genetic diversity and kinetic properties of Trypanosoma cruzi dihydroorotate dehydrogenase isoforms (2006), Parasitol. Int., 55, 11-16.
[Feliciano 2006] Feliciano, P.R.; Cordeiro, A.T.; Costa-Filho, A.J.; Nonato, M.C. Cloning, expression, purification, and characterization of Leishmania major dihydroorotate dehydrogenase (2006), Protein Expr. Purif., 48, 98-103.
[Annoura 2007] Annoura, T.; Sariego, I.; Nara, T.; Makiuchi, T.; Fujimura, T.; Taka, H.; Mineki, R.; Murayama, K.; Aoki, T. Dihydroorotate dehydrogenase arises from novel fused gene product with aspartate carbamoyltransferase in Bodo saliens (2007), Biochem. Biophys. Res. Commun., 358, 253-258.
[Fagan 2007] Fagan, R.L.; Jensen, K.F.; Bjoernberg, O.; Palfey, B.A. Mechanism of flavin reduction in the class 1A dihydroorotate dehydrogenase from Lactococcus lactis (2007), Biochemistry, 46, 4028-4036.
[Wolfe 2007] Wolfe, A.E.; Thymark, M.; Gattis, S.G.; Fagan, R.L.; Hu, Y.C.; Johansson, E.; Arent, S.; Larsen, S.; Palfey, B.A. Interaction of benzoate pyrimidine analogues with class 1A dihydroorotate dehydrogenase from Lactococcus lactis (2007), Biochemistry, 46, 5741-5753.
[Zameitat 2007] Zameitat, E.; Pierik, A.J.; Zocher, K.; Loeffler, M. Dihydroorotate dehydrogenase from Saccharomyces cerevisiae: spectroscopic investigations with the recombinant enzyme throw light on catalytic properties and metabolism of fumarate analogues (2007), FEMS Yeast Res., 7, 897-904.
[Arakaki 2008] Arakaki, T.L.; Buckner, F.S.; Gillespie, J.R.; Malmquist, N.A.; Phillips, M.A.; Kalyuzhniy, O.; Luft, J.R.; Detitta, G.T.; Verlinde, C.L.; Van Voorhis, W.C.; Hol, W.G.; Merritt, E.A. Characterization of Trypanosoma brucei dihydroorotate dehydrogenase as a possible drug target; structural, kinetic and RNAi studies (2008), Mol. Microbiol., 68, 37-50.
[Pawlik 2009] Pawlik, A.; Herczynska, M.; Kurzawski, M.; Safranow, K.; Dziedziejko, V.; Drozdzik, M. The effect of exon (19C>A) dihydroorotate dehydrogenase gene polymorphism on rheumatoid arthritis treatment with leflunomide (2009), Pharmacogenomics, 10, 303-309.
[Cheleski 2010a] Cheleski, J.; Wiggers, H.J.; Citadini, A.P.; da Costa Filho, A.J.; Nonato, M.C.; Montanari, C.A. Kinetic mechanism and catalysis of Trypanosoma cruzi dihydroorotate dehydrogenase enzyme evaluated by isothermal titration calorimetry (2010), Anal. Biochem., 399, 13-22.
[Cheleski 2010b] Cheleski, J.; Rocha, J.R.; Pinheiro, M.P.; Wiggers, H.J.; da Silva, A.B.; Nonato, M.C.; Montanari, C.A. Novel insights for dihydroorotate dehydrogenase class 1A inhibitors discovery (2010), Eur. J. Med. Chem., 45, 5899-5909.
[McDonald 2011] McDonald, C.A.; Palfey, B.A. Substrate binding and reactivity are not linked: grafting a proton-transfer network into a Class 1A dihydroorotate dehydrogenase (2011), Biochemistry, 50, 2714-2716.
[Ke 2011] Ke, H.; Morrisey, J.M.; Ganesan, S.M.; Painter, H.J.; Mather, M.W.; Vaidya, A.B. Variation among Plasmodium falciparum strains in their reliance on mitochondrial electron transport chain function (2011), Eukaryot. Cell, 10, 1053-1061.